# fucose and rhamnose degradation (PW000826)

Organism: Escherichia coli K-12 MG1655
Source: ECMDB

## Reactions of these enzymes among the pathway's metabolites
1. β-L-fucopyranose => alpha-L-Fucose (PW_R002975); enzyme: L-fucose mutarotase (fucU)
2. alpha-L-Rhamnose => beta-L-Rhamnose (PMID 22102590); enzyme: L-rhamnose mutarotase (rhaM)
3. L-rhamnulofuranose + Adenosine triphosphate => Adenosine diphosphate + Hydrogen ion + L-rhamnulose 1-phosphate + ADP + L-Rhamnulose 1-phosphate; enzyme: Rhamnulokinase (rhaB)
4. L-rhamnulofuranose + Adenosine triphosphate => Adenosine diphosphate + Hydrogen Ion + L-rhamnulose 1-phosphate; enzyme: Rhamnulokinase (rhaB)

## Proteins
L-fucose isomerase (fucI, b2802, P69922); L-fucose mutarotase (fucU, b2804, P0AEN8); L-fuculokinase (fucK, b2803, P11553); L-fuculose phosphate aldolase (fucA, b2800, P0AB87); L-lactate dehydrogenase [cytochrome] (lldD, b3605, P33232); L-rhamnose isomerase (rhaA, b3903, P32170); L-rhamnose mutarotase (rhaM, b3901, P32156); L-rhamnose-proton symporter (rhaT, b3907, P27125); Lactaldehyde dehydrogenase (aldA, b1415, P25553); Lactaldehyde reductase (fucO, b2799, P0A9S1); Rhamnulokinase (rhaB, b3904, P32171); Rhamnulose-1-phosphate aldolase (rhaD, b3902, P32169)

## Metabolites
β-L-fucopyranose; ADP; Adenosine triphosphate; Dihydroxyacetone phosphate; Hydrogen ion; L-Fuculose 1-phosphate; L-Lactic acid; L-Rhamnulose 1-phosphate; L-rhamnulofuranose; Lactaldehyde; NAD; NADH; Propylene glycol; Pyruvic acid; Water; alpha-L-Fucose; alpha-L-Rhamnose; beta-L-Rhamnose